A drug

Properties
- Component: Dutasteride, (Tamsulosin hydrochloride | Tamsulosin)

Efficacy
- Prostatic hyperplasia treatment

Metabolism
- Enzyme: CYP3A4, CYP3A5, CYP2D6

Class
- Metabolizing enzyme substrate
- DG01644  CYP2D6 substrate
- DG01633  CYP3A/CYP3A4 substrate
- DG02913  CYP3A4 substrate
- DG02925  CYP3A5 substrate

The drug described above: Dutasteride and tamsulosin
KEGG drug D11389
Also called: Jalyn (TN)

Classification
- Anatomical Therapeutic Chemical (ATC) classification > G GENITO URINARY SYSTEM AND SEX HORMONES > G04 UROLOGICALS > G04C DRUGS USED IN BENIGN PROSTATIC HYPERTROPHY > G04CA Alpha-adrenoreceptor antagonists > G04CA52 Tamsulosin and dutasteride
- USP drug classification > Genitourinary Agents > Benign Prostatic Hypertrophy Agents > Dutasteride/ Tamsulosin Hydrochloride
- Drug groups > Metabolizing enzyme substrate > DG01644  CYP2D6 substrate
- Drug groups > Metabolizing enzyme substrate > DG01633  CYP3A/CYP3A4 substrate > DG02913  CYP3A4 substrate
- Drug groups > Metabolizing enzyme substrate > DG02925  CYP3A5 substrate
- Drug metabolizing enzymes and transporters [br08309.html] > Drug metabolizing enzymes

Comment
- Dutasteride is metabolized by the CYP3A4 and CYP3A5.
- Tamsulosin is metabolized by the CYP3A4 and CYP2D6.
- ATC code: G04CA52
- Product: D11389<US>

Cross-references
- PubChem: 384585367
